*Transport, Endoplasmic Reticular in Trypanosoma cruzi Dm28c
Subsystem of iIS312_Amastigote, a genome-scale metabolic model of Trypanosoma cruzi Dm28c. It holds 6 reactions.

1. 12dgr LM transport
   1 2 Diacylglycerol L major [cytosol] <=> 1 2 Diacylglycerol L major [endoplasmic reticulum]

2. Dgmp transport
   DGMP [cytosol] <=> DGMP [endoplasmic reticulum]

3. Gmp transport
   GMP [cytosol] <=> GMP [endoplasmic reticulum]

4. AMP transporter, endoplasmic reticulum
   AMP C10H12N5O7P [cytosol] <=> AMP [endoplasmic reticulum]

5. Phosphatidyl-1D-myo-insoitol transport
   Phosphatidyl 1D myo inositol L major [cytosol] <=> Phosphatidyl 1D myo inositol L major [endoplasmic reticulum]

6. Dgdp transport
   DGDP [cytosol] <=> DGDP [endoplasmic reticulum]